SARS-COV2/HOST
Organism: Homo sapiens, Severe acute respiratory syndrome coronavirus 2
Type: Gene Ontology causal activity model
Gene products: 6, 9b, IFIH1, IRF3, KPNA2, M, MAVS, N, NXF1, RIGI, TBK1, TOMM70, TRAF3, TRAF6, TRIM25, rep

Activities:
1. protein sequestering activity, enabled by N [direct assay: PMID 33801464]
   input: TRIM25 [PMID 33801464]
   occurs in: cytoplasm [PMID 33801464]
   part of: symbiont-mediated suppression of host type I interferon-mediated signaling pathway [PMID 28148787]
   directly negatively regulates (-) step 7 (TRIM25 ubiquitin protein ligase activity) [direct assay: PMID 33801464]

2. protein sequestering activity, enabled by 9b [direct assay: PMID 32728199]
   input: TOMM70 [PMID 32728199]
   occurs in: mitochondrial membrane [PMID 32728199]
   part of: symbiont-mediated suppression of host cytoplasmic pattern recognition receptor signaling pathway via inhibition of MAVS activity [PMID 32728199]
   directly negatively regulates (-) step 3 (TOMM70 protein-macromolecule adaptor activity) [direct assay: PMID 32728199]

3. protein-macromolecule adaptor activity, enabled by TOMM70 [direct assay: PMID 20628368]
   input: MAVS [PMID 20628368]
   occurs in: mitochondrial membrane [PMID 20628368]
   directly positively regulates (+) step 11 (MAVS signaling adaptor activity) [direct assay: PMID 20628368]

4. protein sequestering activity, enabled by rep [direct assay: PMID 33637958]
   input: IRF3 [PMID 33637958]
   occurs in: cytoplasm [PMID 33637958]
   part of: symbiont-mediated suppression of host cytoplasmic pattern recognition receptor signaling pathway via inhibition of IRF3 activity [PMID 33637958]
   directly negatively regulates (-) step 18 (IRF3 DNA-binding transcription factor activity) [direct assay: PMID 33637958]

5. protein sequestering activity, enabled by 6 [direct assay: PMID 32979938]
   input: KPNA2 [PMID 32979938]
   occurs in: nuclear membrane [PMID 32979938]
   part of: symbiont-mediated suppression of host cytoplasmic pattern recognition receptor signaling pathway via inhibition of IRF3 activity [PMID 32979938]
   indirectly negatively regulates (-) step 18 (IRF3 DNA-binding transcription factor activity) [direct assay: PMID 32979938]

6. pattern recognition receptor activity, enabled by RIGI [direct assay: PMID 28469175]
   occurs in: cytoplasm [PMID 15370293]
   part of: antiviral innate immune response [PMID 28469175]
   provides input for step 7 (TRIM25 ubiquitin protein ligase activity) [direct assay: PMID 17392790]

7. ubiquitin protein ligase activity, enabled by TRIM25 [direct assay: PMID 17392790]
   input: RIGI [PMID 17392790]
   occurs in: cytoplasm [PMID  17392790]
   part of: antiviral innate immune response [PMID 17392790]
   provides input for step 11 (MAVS signaling adaptor activity) [direct assay: PMID 17392790]

8. protein sequestering activity, enabled by M [direct assay: PMID 33110251]
   input: MAVS [PMID 33110251]
   part of: symbiont-mediated suppression of host cytoplasmic pattern recognition receptor signaling pathway via inhibition of MAVS activity [PMID 33110251]
   directly negatively regulates (-) step 11 (MAVS signaling adaptor activity) [direct assay: PMID 33110251]

9. ISG15-specific peptidase activity, enabled by rep [direct assay: PMID 33727702]
   input: IFIH1 [PMID 33727702]
   occurs in: cytoplasm [PMID 33727702]
   is constitutively upstream of step 10 (IFIH1 pattern recognition receptor activity) [direct assay: PMID 33727702]

10. pattern recognition receptor activity, enabled by IFIH1 [direct assay: PMID 21217758]
   occurs in: cytoplasm [PMID 11805321]
   part of: antiviral innate immune response [PMID 15563593]
   directly positively regulates (+) step 11 (MAVS signaling adaptor activity) [direct assay: PMID 16127453]

11. signaling adaptor activity, enabled by MAVS [direct assay: PMID 16177806]
   occurs in: mitochondrial membrane [PMID 20451243]
   part of: antiviral innate immune response [PMID 16177806]
   directly positively regulates (+) step 13 (TRAF6 ubiquitin protein ligase activity) [direct assay: PMID 16153868]; step 12 (TRAF3 ubiquitin protein ligase activity) [direct assay: PMID 16858409]

12. ubiquitin protein ligase activity, enabled by TRAF3 [direct assay: PMID 19898473]
   occurs in: cytoplasm [PMID 26456228]
   part of: antiviral innate immune response [PMID 19898473]
   directly positively regulates (+) step 16 (TBK1 protein serine/threonine kinase activity) [direct assay: PMID 16306936]

13. ubiquitin protein ligase activity, enabled by TRAF6 [direct assay: PMID 19713527]
   occurs in: cytoplasm [PMID  26456228]
   part of: antiviral innate immune response [PMID 18984593]
   directly positively regulates (+) step 16 (TBK1 protein serine/threonine kinase activity) [direct assay: PMID 28414768]

14. protein sequestering activity, enabled by rep [direct assay: PMID 32979938]
   input: TBK1 [PMID 32979938]
   occurs in: cytoplasm [PMID 32979938]
   directly negatively regulates (-) step 16 (TBK1 protein serine/threonine kinase activity) [direct assay: PMID 32979938]

15. protein sequestering activity, enabled by rep [direct assay: PMID 32979938]
   input: TBK1 [PMID 32979938]
   occurs in: cytoplasm [PMID 32979938]
   directly negatively regulates (-) step 16 (TBK1 protein serine/threonine kinase activity) [direct assay: PMID 32979938]

16. protein serine/threonine kinase activity, enabled by TBK1 [direct assay: PMID 14703513]
   input: IRF3 [PMID 14703513]
   occurs in: cytoplasm [PMID 14703513]
   part of: antiviral innate immune response [PMID 14703513]
   directly positively regulates (+) step 18 (IRF3 DNA-binding transcription factor activity) [direct assay: PMID 12692549]

17. ISG15-specific peptidase activity, enabled by rep [direct assay: PMID 32726803]
   input: IRF3 [PMID 32726803]
   occurs in: cytoplasm [PMID 32726803]
   directly negatively regulates (-) step 18 (IRF3 DNA-binding transcription factor activity) [direct assay: PMID 32726803]

18. DNA-binding transcription factor activity, enabled by IRF3 [direct assay: PMID 9891032]
   occurs in: nucleus [PMID 31340999]
   part of: mRNA transcription (part of antiviral innate immune response) [PMID 9891032]
   is causally upstream of step 19 (rep RNA binding)

19. RNA binding, enabled by rep [direct assay: PMID 33080218]
   occurs in: nucleus [PMID 33080218]
   part of: symbiont-mediated suppression of host mRNA splicing [PMID 33080218]
   is causally upstream of step 20 (rep protein sequestering activity)

20. protein sequestering activity, enabled by rep [direct assay: PMID 33547084]
   input: NXF1 [PMID 33547084]
   occurs in: nucleus [PMID 33547084]
   part of: symbiont-mediated suppression of host mRNA export from nucleus [PMID 33547084]
   is causally upstream of step 21 (rep translation repressor activity)

21. translation repressor activity, enabled by rep [direct assay: PMID 32908316]
   input: ribosomal RNA [PMID 32908316]
   part of: symbiont-mediated suppression of host translation initiation [PMID 32908316]